EC 3.2.1.4: cellulase (BRENDA) (part 16 of 49)
Reaction: endohydrolysis of (1->4)-beta-D-glucosidic linkages in cellulose, lichenin and cereal beta-D-glucans

Inhibitors (-) (continued):
- Cr2+ (1 mM, 27% residual activity); Ganoderma lucidum [Manavalan 2015]
- Cr3+; Bispora sp. MEY-1, Thermochaetoides thermophila [Luo 2010, Li 2018b]
- Cr3+ (5 mM, 34% residual activity); Rasamsonia emersonii [Wang 2014]
- Cu2+; Aspergillus niger, Robillarda sp., Trichoderma viride, Bacillus subtilis, Dolabella auricularia, Ruminococcus albus, Niallia circulans, Rhizopus arrhizus, Thermochaetoides thermophila, Bispora sp. MEY-1, uncultured rumen bacterium, Thermothelomyces thermophilus, uncultured microorganism, Amphobotrys ricini [Yoshigi 1988, Au 1987, Anzai 1984, Watanabe 1992, Kim 1995, Murashima 2002, Li 2003a, Luo 2010, Bao 2011, Roy 1990, Cheng 2016, Silva 2018]
- Cu2+ (1 mM CuCl2, 41% inhibition); Bacillus sp. (in: Bacteria) [Fukumori 1985]
- Cu2+ (1 mM CuCl2, 55% inhibition); Populus x canadensis [Ohmiya 1995]
- Cu2+ (1 mM, 10% residual activity); Thermochaetoides thermophila [Li 2003b]
- Cu2+ (1 mM, 12% loss of activity); unidentified microorganism [Voget 2006]
- Cu2+ (1 mM, 18% residual activity); Bacillus subtilis [Zafar 2014]
- Cu2+ (1 mM, 40% residual activity); Bacillus pumilus [Balasubramanian 2014]
- Cu2+ (1 mM, 72% of initial activity); Mycothermus thermophilus [Silva 2013]
- Cu2+ (1 mM, partial inhibition); Trichoderma viride [Okada 1975a, Okada 1976]
- Cu2+ (10 mM and 5 mM); Bacillus subtilis [Ma 2020]
- Cu2+ (10 mM, 27% residual activity); Aspergillus terreus [Segato 2017]
- Cu2+ (10 mM, almost 30% loss of activity); Photobacterium panuliri [Deep 2016]
- Cu2+ (2 mM); Aspergillus niger [Akiba 1995]
- Cu2+ (22% inhibition at 10 mM); Rhodococcus sp. [Zeng 2018]
- Cu2+ (37.7% inhibition at 10 mM); Volvariella volvacea [Li 2018c]
- Cu2+ (5 mM, 1.6fold activation of activity with carboxymethyl cellulose, 16.4% inhibition of xylanase activity, fusion enzyme (EG-M-Xyn) of endoglucanase (cellulase) from Teleogryllus emma and xylanase from Thermomyces lanuginosus); Teleogryllus emma [Chen 2018b]
- Cu2+ (5 mM, 12% residual activity); Thermosipho sp. LD-2008 [Dipasquale 2014]
- Cu2+ (5 mM, 38% residual activity); Paenibacillus sp. M33 [Kanchanadumkerng 2017]
- Cu2+ (5 mM, 41% residual activity); Rasamsonia emersonii [Wang 2014]
- Cu2+ (5 mM, about 30% inhibition); Catharanthus roseus [Sanwal 1999]
- Cu2+ (5 mM, complete loss of activity, substrate: carboxymethyl cellulose; 5 mM, complete loss of activity, substrate: xylan; 75% inhibition at 1 mM, complete inhibition at 5 mM); Thermochaetoides thermophila [Hua 2018]
- Cu2+ (6.5% inhibition at 1 mM); Pseudoalteromonas sp. DY3 [Basit 2018]
- Cu2+ (72% inhibition); Stachybotrys chartarum [You 2016]
- Cu2+ (CuCl2); Ruminiclostridium josui, Bacillus cellulyticus K-12 [Fujino 1989, Lee 1999]
- Cu2+ (CuSO4); Irpex lacteus [Kanda 1976]
- Cu2+ (complete inhibition at 2-10 mM); Thermochaetoides thermophila [Li 2018b]
- Cu2+ (complete inhibition at 5 mM); uncultured archaeon [Suleiman 2019]
- Cu2+ (inhibition of cellulose hydrolysis, no carboxymethylcellulose hydrolysis); Acetivibrio cellulolyticus [MacKenzie 1982]
- Cu2+ (slight inhibition); Gloeophyllum trabeum [Berto 2019]
- Cu2+ (strong inhibition); Aspergillus niger, Bacillus licheniformis, Thermothelomyces thermophilus [Rawat 2015, de Araujo 2019, Berto 2019]
- CuCl2 (82% inhibition); uncultured microorganism [Feng 2007]
- CuSO4 (5 mM, 38% residual activity); Bacillus mycoides [Balasubramanian 2012]
- Cyclohexane; uncultured bacterium [Khalili Ghadikolaei 2018]
- D-gluconic acid lactone (strong inhibition of membrane-bound cellulase); Phaseolus vulgaris [Durbin 1988]
- D-glucono-1,5-lactone; Pyrococcus furiosus [Bauer 1999]
- D-glucose; Pyrococcus furiosus [Bauer 1999]
- Dextran (partial inhibition of membrane-bound cellulase); Phaseolus vulgaris [Durbin 1988]
- diethyl dicarbonate (10 mM, 17.6% residual activity); Haloarcula sp. [Li 2013a]
- diethyldicarbonate; Aspergillus aculeatus [Naika 2007]
- Dimethylsulfoxide (30% v/v, 50% inhibition); unidentified microorganism [Voget 2006]
- dithiothreitol (10 mM, 67% residual activity); Bacillus mycoides [Balasubramanian 2012]
- dithiothreitol (78% inhibition); Bacillus sp. (in: Bacteria) [Saleem 2008]
- DMSO (moderate inhibition); Bacillus licheniformis [de Araujo 2019]
- EDTA; Bacillus subtilis, Thermomyces lanuginosus, Pseudomonas fluorescens, Bispora sp. MEY-1, uncultured microorganism, Aspergillus glaucus [Au 1987, Olutiola 1982, Bakare 2005, Luo 2010, Cheng 2016, Li 2018a]
- EDTA (1 mM, 17% residual activity); Ganoderma lucidum [Manavalan 2015]
- EDTA (1 mM, 55% inhibition); Populus x canadensis [Ohmiya 1995]
- EDTA (1 mM, 66% residual activity); Thermothelomyces thermophilus [Phadtare 2017]
- EDTA (1 mM, 91% residual activity); Humicola insolens [Xu 2015b]
- EDTA (10 mM, 11.2% residual activity); Haloarcula sp. [Li 2013a]
- EDTA (10 mM, 28% residual activity); Bacillus mycoides [Balasubramanian 2012]
- EDTA (10 mM, 58% residual activity); Aspergillus terreus [Segato 2017]
- EDTA (27% residual activity); Bacillus pumilus [Balasubramanian 2014]
- EDTA (5 mM, 17.9% residual activity, 50%, 48 h, crude enzyme preparation); Gracilibacillus sp. [Yu 2015]
- EDTA (5 mM, 40% inhibition); Catharanthus roseus [Sanwal 1999]
- EDTA (5 mM, 46% residual activity); Rasamsonia emersonii [Wang 2014]
- EDTA (5 mM, 63% of initial activity); Paenibacillus sp. Y2 [Lee 2017]
- EDTA (5 mM, 68% residual activity); Paenibacillus sp. M33 [Kanchanadumkerng 2017]
- EDTA (5 mM, 75% loss of activity); Bacillus amyloliquefaciens [Lee 2008]
- EDTA (5 mM, 76% of initial activity); Aspergillus fischeri [Liu 2015]
- EDTA (5 mM, 90.6% inhibition of activity with carboxymethyl cellulose, 1.1fold activation of xylanase activity, fusion enzyme (EG-M-Xyn) of endoglucanase (cellulase) from Teleogryllus emma and xylanase from Thermomyces lanuginosus); Teleogryllus emma [Chen 2018b]
- EDTA (5 mM, complete inhibition of mutant enzyme DELTA1-90); Brassica napus [Molhoj 2001]
- EDTA (5 or 10 mM of EDTA reduce barley beta-glucan hydrolysis by 39% and 34%, respectively); uncultured bacterium [Schroeder 2018]
- EDTA (50 mM, 14% inhibition); unidentified microorganism [Voget 2006]
- EDTA (53% inhibition); uncultured microorganism [Feng 2007]
- EDTA (78% inhibition); Bacillus sp. (in: Bacteria) [Saleem 2008]
- EDTA (slight inhibition); Bacillus licheniformis, Gloeophyllum trabeum, uncultured bacterium [de Araujo 2019, Berto 2019, Zhao 2018]
- EGTA (10 mM, 24% inhibition); uncultured bacterium [Schroeder 2018]
- ethanol; uncultured bacterium [Khalili Ghadikolaei 2018]
- ethanol (30% v/v, 92% loss of activity); unidentified microorganism [Voget 2006]
- ethanol (5%, 16% inhibition of activity with carboxymethyl cellulose, 24% inhibition of xylanase activity, fusion enzyme (EG-M-Xyn) of endoglucanase (cellulase) from Teleogryllus emma and xylanase from Thermomyces lanuginosus); Teleogryllus emma [Chen 2018b]
- Fe2+; Bacillus subtilis, Streptomyces albaduncus, Ruminococcus albus, Thermochaetoides thermophila, Marinobacter sp., Thermothelomyces thermophilus, Amphobotrys ricini [Au 1987, Harchand 1997, Watanabe 1992, Li 2003a, Shanmughapriya 2009, Roy 1990, Silva 2018]
- Fe2+ (1 mM FeCl2, 13% inhibition); Populus x canadensis [Ohmiya 1995]
- Fe2+ (1 mM, 37% residual activity); Bacillus pumilus [Balasubramanian 2014]
- Fe2+ (1 mM, 55% inhibition); Aspergillus niger [Okada 1988, Okada 1985]
- Fe2+ (1 mM, 65% residual activity); Ganoderma lucidum [Manavalan 2015]
- Fe2+ (1 mM, no residual activity); Thermochaetoides thermophila [Li 2003b]
- Fe2+ (10 mM, 30% residual activity); Aspergillus terreus [Segato 2017]
- Fe2+ (10 mM, complete inhibition); Photobacterium panuliri [Deep 2016]
- Fe2+ (10% inhibition at 5 mM); Aspergillus tubingensis [Prajapati 2018]
- Fe2+ (2 mM, 67% inhibition); Salipaludibacillus agaradhaerens [Hirasawa 2006]
- Fe2+ (25% inhibition); Bacillus sp. (in: Bacteria) [Saleem 2008]
- Fe2+ (5 mM, 2.9fold activation of activity with carboxymethyl cellulose, 6.7% inhibition of xylanase activity, fusion enzyme (EG-M-Xyn) of endoglucanase (cellulase) from Teleogryllus emma and xylanase from Thermomyces lanuginosus); Teleogryllus emma [Chen 2018b]
- Fe2+ (5 mM, 77% of initial activity); Paenibacillus sp. Y2 [Lee 2017]
- Fe2+ (complete inhibition); Gloeophyllum trabeum, Thermothelomyces thermophilus [Berto 2019]
- Fe2+ (complete inhibition at 5 mM); uncultured archaeon [Suleiman 2019]
- Fe2+ (strong inhibition); Bacillus licheniformis [de Araujo 2019]
- Fe3+; Aspergillus niger, Robillarda sp., Bispora sp. MEY-1 [Yoshigi 1988, Okada 1985, Luo 2010]
- Fe3+ (1 mM, 62% residual activity); Thermothelomyces thermophilus [Phadtare 2017]
- Fe3+ (1 mM, 73% inhibition); unidentified microorganism [Voget 2006]
- Fe3+ (1.0 mM, significant inhibition); Lysinibacillus sphaericus [Singh 2004]
- Fe3+ (10 mM and 5 mM); Bacillus subtilis [Ma 2020]
- Fe3+ (14% inhibition at 1 mM, 70% inhibition at 5 mM; 5 mM, 70.3% loss of activity, substrate: carboxymethyl cellulose; 5 mM, 78.5% loss of activity, substrate: xylan); Thermochaetoides thermophila [Hua 2018]
- Fe3+ (39% inhibition by 0.1 mM, 52% inhibition by 1 mM); Bacillus sp. (in: Bacteria) [Kim 2005]
- Fe3+ (5 mM, 1.1fold activation of activity with carboxymethyl cellulose, 9.1% inhibition of xylanase activity, fusion enzyme (EG-M-Xyn) of endoglucanase (cellulase) from Teleogryllus emma and xylanase from Thermomyces lanuginosus); Teleogryllus emma [Chen 2018b]
- Fe3+ (5 mM, 5% residual activity); Bacillus subtilis [Rawat 2012]
- Fe3+ (61.4% inhibition at 5 mM); uncultured archaeon [Suleiman 2019]
- Fe3+ (complete inhibition at 2-10 mM); Thermochaetoides thermophila [Li 2018b]
- FeCl2 (5 mM, 38% residual activity); Bacillus mycoides [Balasubramanian 2012]
- glucosamine (inhibition of CM-cellulase activity of enzyme E1, E3a, E3b and E4); Trichoderma koningii [Wood 1978]
- glucose (162 mM, 23% loss of activity, endoglucanase Z); Dickeya chrysanthemi [Robson 1989]
- glucose (29 mM, 12% inhibition of endoglucanase E4, no inhibition of endoglucanase E1 and E3a); Trichoderma koningii [Wood 1978]
- glucose (end-product inhibition, 70% loss of activity by 0.3% glucose); Streptomyces albaduncus [Harchand 1997]
- glucose (moderate inhibition); Fibrobacter succinogenes [Forano 1994]
- Glutaraldehyde; Trichoderma reesei [Jones 2009]
- glutathione (slight); Ruminiclostridium josui [Fujino 1989]
- guanidinium hydrochloride (72.2% at 3%); uncultured bacterium [Khalili Ghadikolaei 2018]
- Hg2+; Aspergillus brevipes, Aspergillus carneus, Aspergillus flavus, Aspergillus nidulans, Aspergillus niger, Bacillus subtilis, Robillarda sp., Trichoderma viride, Dolabella auricularia, Streptomyces albaduncus, Ruminococcus albus, Niallia circulans, Thermochaetoides thermophila, Bacillus sp. (in: Bacteria), Trichoderma longibrachiatum, Bispora sp. MEY-1, Thermothelomyces thermophilus [Sharma 1991, Aa 1994, Yoshigi 1988, Au 1987, Uziie 1987, Anzai 1984, Harchand 1997, Watanabe 1992, Kim 1995, Akiba 1995, Li 2003a, Mawadza 2000, Saad 2004, Liu 2006a, Luo 2010, Roy 1990]
- Hg2+ (1 mM HgCl2, complete inhibition); Bacillus sp. (in: Bacteria), Populus x canadensis [Fukumori 1985, Ohmiya 1995]
- Hg2+ (1 mM, 12% residual activity); Ganoderma lucidum [Manavalan 2015]
- Hg2+ (1 mM, 2% residual activity); Thermochaetoides thermophila [Li 2003b]
- Hg2+ (1 mM, 30% residual activity); Bacillus pumilus [Balasubramanian 2014]
- Hg2+ (1 mM, 40% residual activity); Bacillus subtilis [Zafar 2014]
- Hg2+ (1 mM, 67% inhibition); Aspergillus niger [Okada 1988, Okada 1985]
- Hg2+ (1 mM, complete inactivation); Trichoderma viride [Okada 1976]
- Hg2+ (1 mM, complete inhibition); Trichoderma viride, Lysobacter sp. [Okada 1975a, Ogura 2006]
- Hg2+ (1 mM, complete loss of activity); Mycothermus thermophilus [Silva 2013]
- Hg2+ (1 mM, no residual activity); Mycothermus thermophilus [Meleiro 2017]
- Hg2+ (1 mM, represses the enzyme activity up to 22%); Thermotoga petrophila [Ul Haq 2015]
- Hg2+ (1.0 mM, significant inhibition); Lysinibacillus sphaericus [Singh 2004]
- Hg2+ (10 mM, complete inhibition); Photobacterium panuliri [Deep 2016]
- Hg2+ (2 mM, 20% inhibition); Salipaludibacillus agaradhaerens [Hirasawa 2006]
- Hg2+ (2 mM, cellulase I); Fusarium verticillioides [Matsumoto 1974]
- Hg2+ (21% inhibition at 1 mM); Bacillus sp. (in: Bacteria) [Kim 2005]
- Hg2+ (5 mM, 10% residual activity); Bacillus subtilis [Rawat 2012]
- Hg2+ (5 mM, 21.9% residual activity, 50%, 48 h, crude enzyme preparation); Gracilibacillus sp. [Yu 2015]
- Hg2+ (5 mM, 45% residual activity); Bacillus sp. (in: Bacteria) [Zhang 2012]
- Hg2+ (5 mM, 46% residual activity); Bacillus vallismortis [Gaur 2015]
- Hg2+ (5 mM, 58% inhibition); Haloarcula sp. [Li 2013a]
- Hg2+ (5 mM, 95% inhibition); Catharanthus roseus [Sanwal 1999]
- Hg2+ (5 mM, no residual activity); Thermosipho sp. LD-2008 [Dipasquale 2014]
- Hg2+ (73.5% inhibition at 5 mM); Aspergillus tubingensis [Prajapati 2018]
- Hg2+ (78% inhibition); Bacillus sp. (in: Bacteria) [Saleem 2008]
- Hg2+ (Hg(acetate)2, restored by Cys or Cl-); Penicillium chrysogenum [Eriksson 1968]
- Hg2+ (HgCl2); Ruminiclostridium josui, Irpex lacteus, Bacillus cellulyticus K-12 [Fujino 1989, Kanda 1976, Lee 1999]
- Hg2+ (endoglucanase E1 and E2; HgCl2); Thermobifida fusca [Wilson 1988]
- Hg2+ (inhibition of cellulose hydrolysis and carboxymethylcellulose hydrolysis); Acetivibrio cellulolyticus [MacKenzie 1982]
- Hg2+ (strong inhibition); Aspergillus niger [Rawat 2015]
- Hg2+ 1 mM, strong inhibition; Phaseolus vulgaris [Lew 1974]
- HgCl2 (5 mM, 25% residual activity); Bacillus mycoides [Balasubramanian 2012]
- HgCl2 (5 mM, 76% loss of activity); Bacillus amyloliquefaciens [Lee 2008]
- iodoacetamide; Ruminococcus albus, Bacillus sp. (in: Bacteria) [Watanabe 1992, Mawadza 2000]
- iodoacetic acid; Thermomyces lanuginosus [Olutiola 1982]
- isobutanol; uncultured bacterium [Khalili Ghadikolaei 2018]
- Isopropanol; uncultured bacterium [Khalili Ghadikolaei 2018]
- Isopropanol (5%, 21.6% inhibition of activity with carboxymethyl cellulose, 53% inhibition of xylanase activity, fusion enzyme (EG-M-Xyn) of endoglucanase (cellulase) from Teleogryllus emma and xylanase from Thermomyces lanuginosus); Teleogryllus emma [Chen 2018b]
- K+; Trichoderma longibrachiatum, Trichoderma atroviride [Saad 2004, Huang 2017]
- K+ (10.2% inhibition at 5 mM); uncultured archaeon [Suleiman 2019]
- K+ (5 mM, 1.3fold activation of activity with carboxymethyl cellulose, 13% inhibition of xylanase activity, fusion enzyme (EG-M-Xyn) of endoglucanase (cellulase) from Teleogryllus emma and xylanase from Thermomyces lanuginosus); Teleogryllus emma [Chen 2018b]
- K+ (slight inhibition); Bacillus licheniformis [de Araujo 2019]
- KCl (5 mM, 23% loss of activity); Bacillus amyloliquefaciens [Lee 2008]
- KCl (5 mM, 74% residual activity); Bacillus mycoides [Balasubramanian 2012]
- KMnO4 (0.1 mM, complete inhibition of cellulase II-A); Trichoderma viride [Okada 1975a]
- lactose (51000 Da subunit from the multicomponent cellulase complexes); Acetivibrio thermocellus [Mori 1992]
- laminaribiose; Pyrococcus furiosus [Bauer 1999]
- Li+ (2 mM, 70% of initial activity); Citrobacter farmeri [Bai 2016]
- Li+ (5 mM, 71% residual activity); Paenibacillus sp. M33 [Kanchanadumkerng 2017]
- Li+ (slight inhibition); Bacillus licheniformis [de Araujo 2019]

References:
[Mori 1992] Mori, Y. Purification and characterization of an endoglucanase from the cellulosomes (multicomponent cellulase complexes) of Clostridium thermocellum (1992), Biosci. Biotechnol. Biochem., 56, 1198-1203.
[Forano 1994] Forano, E.; Broussolle, V.; Gaudet, G.; Bryant, J.A. Molecular cloning, expression, and characterization of a new endoglucanase gene from Fibrobacter succinogenes S85 (1994), Curr. Microbiol., 28, 7-14.
[Robson 1989] Robson, L.M.; Chambliss, G.H. Cellulases of bacterial origin (1989), Enzyme Microb. Technol., 11, 626-644.
[Fujino 1989] Fujino, T.; Sukhumavasi, J.; Sasaki, T.; Ohmiya, K.; Shimizu, S. Purification and properties of an endo-1,4-beta-glucanase from Clostridium josui (1989), J. Bacteriol., 171, 4076-4079.
[Wilson 1988] Wilson, D.B. Cellulases of Thermomonospora fusca (1988), Methods Enzymol., 160, 314-323.
[Sharma 1991] Sharma, S.; Sandhu, D.K.; Bagga, P.S. Physical characterization of isoenzymes of endo-beta-1,4-glucanase and beta-1,4-glucosidase from Aspergillus species (1991), FEMS Microbiol. Lett., 79, 99-104.
[Durbin 1988] Durbin, M.L.; Lewis, L.N. Cellulases in Phaseolus vulgaris (1988), Methods Enzymol., 160, 342-351.
[Okada 1988] Okada, G. Cellulase of Aspergillus niger (1988), Methods Enzymol., 160, 259-264.
[Aa 1994] Aa, K.; Flengsrud, R.; Lindahl, V.; Tronsmo, A. Characterization of production and enzyme properties of an endo-beta-1,4-glucanase from Bacillus subtilis CK-2 isolated from compost soil (1994), Antonie van Leeuwenhoek, 66, 319-326.
[Yoshigi 1988] Yoshigi, N.; Taniguchi, H.; Sasaki, T. Purification and properties of a new endo-cellulase from Robillarda sp. Y-20 (1988), Agric. Biol. Chem., 52, 1389-1396.
[Au 1987] Au, K.S.; Chan, K.Y. Purification and properties of the endo-1,4-beta-glucanase from Bacillus subtilis (1987), J. Gen. Microbiol., 133, 2155-2162.
[Uziie 1987] Uziie, M.; Sasaki, T. Purification and properties of cellulase enzymes from Robillarda sp. Y-20 (1987), Enzyme Microb. Technol., 9, 459-465.
[Okada 1985] Okada, G. Purification and properties of a cellulase from Aspergillus niger (1985), Agric. Biol. Chem., 49, 1257-1265.
[Fukumori 1985] Fukumori, F.; Kudo, T.; Horikoshi, K. Purification and properties of a cellulase from alkalophilic Bacillus sp. No. 1139 (1985), J. Gen. Microbiol., 131, 3339-3345.
[Anzai 1984] Anzai, H.; Nisizawa, K.; Matsuda, K. Purification and characterization of a cellulase from Dolabella auricularia (1984), J. Biochem., 96, 1381-1390.
[Olutiola 1982] Olutiola, P.O. Characterization of cellulase from Humicola lanuginosa (1982), Experientia, 38, 1332-1333.
[MacKenzie 1982] MacKenzie, C.R.; Bilous, D. Location and kinetic properties of the cellulase system of Acetivibrio cellulolyticus (1982), Can. J. Microbiol., 28, 1158-1164.
[Wood 1978] Wood, T.M.; McCrae, S.I. The cellulase of Trichoderma koningii. Purification and properties of some endoglucanase components with special reference to their action on cellulose when acting alone and in synergism with the cellobiohydrolase (1978), Biochem. J., 171, 61-72.
[Okada 1975a] Okada, G. Enzymatic studies on a cellulase system of Trichoderma viride. II. Purification and properties of two cellulases (1975), J. Biochem., 77, 33-42.
[Okada 1976] Okada, G. Enzymatic studies on a cellulase system of Trichoderma viride. IV. Purification and properties of a less-random type cellulase (1976), J. Biochem., 80, 913-922.
[Kanda 1976] Kanda, T.; Wakabayashi, K.; Nisizawa, K. Purification and properties of an endo-cellulase of avicelase type from Irpex lacteus (Polyporus tulipiferae) (1976), J. Biochem., 79, 977-988.
[Matsumoto 1974] Matsumoto, K.; Endo, Y.; Tamiya, N.; Kano, M.; Miyauchi, K.; Abe, J. Studies on cellulase produced by the phytopathogens. Purification and enzymatic properties of cellulase of Fusarium moniliforme (1974), J. Biochem., 76, 563-572.
[Lew 1974] Lew, F.T.; Lewis, L.N. Purification and properties of cellulase from Phaseolus vulgaris (1974), Phytochemistry, 13, 1359-1366.
[Eriksson 1968] Eriksson, K.E.; Pettersson, G. Studies on cellulolytic enzymes. V. Some structural properties of the cellulase from Penicillium notatum (1968), Arch. Biochem. Biophys., 124, 160-166.
[Harchand 1997] Harchand, R.K.; Singh, S. Characterization of cellulase complex of Streptomyces albaduncus (1997), Basic Microbiol., 37, 93-103.
[Lee 1999] Lee, T.K.; Kim, C.H. Molecular cloning and expression of an endo-beta-1,4-D-glucanase I (avicelase I) gene from Bacillus cellulolyticus K-12 and characterization of the recombinant enzyme (1999), Appl. Biochem. Biotechnol., 80, 121-125.
[Watanabe 1992] Watanabe, Y.; Moriyama, R.; Matsuda, T.; Shimizu, S.; Ohmiya, K. Purification and properties of the endo-1,4-beta-glucanase III from Ruminococcus albus (1992), J. Ferment. Bioeng., 73, 54-57.
[Kim 1995] Kim, C.H. Characterization and substrate specificity of an endo-beta-1,4-D-glucanase I (avicelase I) from an extracellular multienzyme complex of Bacillus circulans (1995), Appl. Environ. Microbiol., 61, 959-965.
[Ohmiya 1995] Ohmiya, Y.; Takeda, T.; Nakamura, S.; Sakai, F.; Hayashi, T. Purification and properties of a wall-bound endo-1,4-beta-glucanase from suspension-cultured poplar cells (1995), Plant Cell Physiol., 36, 607-614.
[Sanwal 1999] Sanwal, S.G.G. Purification and characterization of a cellulase from Catharanthus roseus stems (1999), Phytochemistry, 52, 7-13.
[Akiba 1995] Akiba, S.; Kimura, Y.; Yamamoto, K.; Kumagai, H. Purification and characterization of a protease-resistant cellulase from Aspergillus niger (1995), J. Ferment. Bioeng., 79, 125-130.
[Murashima 2002] Murashima, K.; Nishimura, T.; Nakamura, Y.; Koga, J.; Moriya, T.; Sumida, N.; Yaguchi, T.; Kono, T. Purification and characterization of new endo-1,4-beta-D-glucanases from Rhizopus oryzae (2002), Enzyme Microb. Technol., 30, 319-326.
[Li 2003a] Li, D.C.; Lu, M.; Li, Y.L.; Lu, J. Purification and characterization of an endocellulase from the thermophilic fungus Chaetomium thermophilum CT2 (2003), Enzyme Microb. Technol., 33, 932-937.
[Mawadza 2000] Mawadza, C.; Hatti-Kaul, R.; Zvauya, R.; Mattiasson, B. Purification and characterization of cellulases produced by two Bacillus strains (2000), J. Biotechnol., 83, 177-187.
[Singh 2004] Singh, J.; Batra, N.; Sobti, R.C. Purification and characterisation of alkaline cellulase produced by a novel isolate, Bacillus sphaericus JS1 (2004), J. Ind. Microbiol. Biotechnol., 31, 51-56.
[Molhoj 2001] Molhoj, M.; Ulvskov, P.; Dal Degan, F. Characterization of a functional soluble form of a Brassica napus membrane-anchored endo-1,4-beta-glucanase heterologously expressed in Pichia pastoris (2001), Plant Physiol., 127, 674-684.
[Bakare 2005] Bakare, M.K.; Adewale, I.O.; Ajayi, A.; Shonukan, O.O. Purification and characterization of cellulase from the wild-type and two improved mutants of Pseudomonas fluorescens (2005), Afr. J. Biotechnol., 4, 898-904.
[Kim 2005] Kim, J.Y.; Hur, S.H.; Hong, J.H. Purification and characterization of an alkaline cellulase from a newly isolated alkalophilic Bacillus sp. HSH-810 (2005), Biotechnol. Lett., 27, 313-316.
[Saad 2004] Saad, R.R.; Fawzi, E.M. Purification and some properties of an extracellular 1,4-beta-endoglucanase from Trichoderma longibrachiatum (2004), New Egypt. J. Microbiol., 8, 1-9.
[Hirasawa 2006] Hirasawa, K.; Uchimura, K.; Kashiwa, M.; Grant, W.D.; Ito, S.; Kobayashi, T.; Horikoshi, K. Salt-activated endoglucanase of a strain of alkaliphilic Bacillus agaradhaerens (2006), Antonie van Leeuwenhoek, 89, 211-219.
[Feng 2007] Feng, Y.; Duan, C.J.; Pang, H.; Mo, X.C.; Wu, C.F.; Yu, Y.; Hu, Y.L.; Wei, J.; Tang, J.L.; Feng, J.X. Cloning and identification of novel cellulase genes from uncultured microorganisms in rabbit cecum and characterization of the expressed cellulases (2007), Appl. Microbiol. Biotechnol., 75, 319-328.
[Liu 2006a] Liu, J.; Xia, W. Purification and characterization of a bifunctional enzyme with chitosanase and cellulase activity from commercial cellulase (2006), Biochem. Eng. J., 30, 82-87.
[Lee 2008] Lee, Y.J.; Kim, B.K.; Lee, B.H.; Jo, K.I.; Lee, N.K.; Chung, C.H.; Lee, Y.C.; Lee, J.W. Purification and characterization of cellulase produced by Bacillus amyoliquefaciens DL-3 utilizing rice hull (2008), Biores. Technol., 99, 378-386.
[Ogura 2006] Ogura, J.; Toyoda, A.; Kurosawa, T.; Chong, A.L.; Chohnan, S.; Masaki, T. Purification, characterization, and gene analysis of cellulase (Cel8A) from Lysobacter sp. IB-9374 (2006), Biosci. Biotechnol. Biochem., 70, 2420-2428.
[Naika 2007] Naika, G.S.; Kaul, P.; Prakash, V. Purification and characterization of a new endoglucanase from Aspergillus aculeatus (2007), J. Agric. Food Chem., 55, 7566-7572.
[Voget 2006] Voget, S.; Steele, H.L.; Streit, W.R. Characterization of a metagenome-derived halotolerant cellulase (2006), J. Biotechnol., 126, 26-36.
[Saleem 2008] Saleem, M.; Akhtar, M.S.; Yasmin, R.; Zahid, M.; Malik, N.N.; Afzal, M.; Rajoka, M.I. Production, purification and characterization of beta-1,4-endoglucanase from a novel bacterial strain CTP-09 of a Bacillus sp (2008), Protein Pept. Lett., 15, 402-410.
[Shanmughapriya 2009] Shanmughapriya, S.; Kiran, G.S.; Selvin, J.; Thomas, T.A.; Rani, C. Optimization, purification, and characterization of extracellular mesophilic alkaline cellulase from sponge-associated Marinobacter sp. MSI032 (2009), Appl. Biochem. Biotechnol., 162, 625-640.
[Luo 2010] Luo, H.; Yang, J.; Yang, P.; Li, J.; Huang, H.; Shi, P.; Bai, Y.; Wang, Y.; Fan, Y.; Yao, B. Gene cloning and expression of a new acidic family 7 endo-beta-1,3-1,4-glucanase from the acidophilic fungus Bispora sp. MEY-1 (2010), Appl. Microbiol. Biotechnol., 85, 1015-1023.
[Jones 2009] Jones, P.; Vasudevan, P. Cellulose hydrolysis by immobilized Trichoderma reesei cellulase (2009), Biotechnol. Lett., 32, 103-106.
[Bao 2011] Bao, L.; Huang, Q.; Chang, L.; Zhou, J.; Lu, H. Screening and characterization of a cellulase with endocellulase and exocellulase activity from yak rumen metagenome (2011), J. Mol. Catal. B, 73, 104-110.
[Bauer 1999] Bauer, M.W.; Driskill, L.E.; Callen, W.; Snead, M.A.; Mathur, E.J.; Kelly, R.M. An endoglucanase, EglA, from the hyperthermophilic archaeon Pyrococcus furiosus hydrolyzes beta-1,4 bonds in mixed-linkage (1-->3),(1-->4)-beta-D-glucans and cellulose (1999), J. Bacteriol., 181, 284-290.
[Li 2013a] Li, X.; Yu, H.Y. Characterization of a halostable endoglucanase with organic solvent-tolerant property from Haloarcula sp. G10 (2013), Int. J. Biol. Macromol., 62, 101-106.
[Balasubramanian 2012] Balasubramanian, N.; Toubarro, D.; Teixeira, M.; Simos, N. Purification and biochemical characterization of a novel thermo-stable carboxymethyl cellulase from Azorean isolate Bacillus mycoides S122C (2012), Appl. Biochem. Biotechnol., 168, 2191-2204.
[Wang 2014] Wang, K.; Luo, H.; Bai, Y.; Shi, P.; Huang, H.; Xue, X.; Yao, B. A thermophilic endo-1,4-beta-glucanase from Talaromyces emersonii CBS394.64 with broad substrate specificity and great application potentials (2014), Appl. Microbiol. Biotechnol., 98, 7051-7060.
[Zhang 2012] Zhang, G.; Li, S.; Xue, Y.; Mao, L.; Ma, Y. Effects of salts on activity of halophilic cellulase with glucomannanase activity isolated from alkaliphilic and halophilic Bacillus sp. BG-CS10 (2012), Extremophiles, 16, 35-43.
[Rawat 2012] Rawat, R.; Tewari, L. Purification and characterization of an acidothermophilic cellulase enzyme produced by Bacillus subtilis strain LFS3 (2012), Extremophiles, 16, 637-644.
[Balasubramanian 2014] Balasubramanian, N.; Simoes, N. Bacillus pumilus S124A carboxymethyl cellulase; a thermo stable enzyme with a wide substrate spectrum utility (2014), Int. J. Biol. Macromol., 67, 132-139.
[Dipasquale 2014] Dipasquale, L.; Romano, I.; Picariello, G.; Calandrelli, V.; Lama, L. Characterization of a native cellulase activity from an anaerobic thermophilic hydrogen-producing bacterium Thermosipho sp. strain 3 (2014), Ann. Microbiol., 64, 1493-1503.
[Rawat 2015] Rawat, R.; Kumar, S.; Chadha, B.S.; Kumar, D.; Oberoi, H.S. An acidothermophilic functionally active novel GH12 family endoglucanase from Aspergillus niger HO: purification, characterization and molecular interaction studies (2015), Antonie Van Leeuwenhoek, 107, 103-117.
[Yu 2015] Yu, H.; Li, X. Alkali-stable cellulase from a halophilic isolate, Gracilibacillus sp. SK1 and its application in lignocellulosic saccharification for ethanol production (2015), Biomass Bioenergy, 81, 19-25.
[Gaur 2015] Gaur, R.; Tiwari, S. Isolation, production, purification and characterization of an organic-solvent-thermostable alkalophilic cellulase from Bacillus vallismortis RG-07 (2015), BMC Biotechnol., 15, 19.
[Manavalan 2015] Manavalan, T.; Manavalan, A.; Thangavelu, K.P.; Heese, K. Characterization of a novel endoglucanase from Ganoderma lucidum (2015), J. Basic Microbiol., 55, 761-771.
[Zafar 2014] Zafar, M.; Ahmed, S.; Khan, M.I.; Jamil, A. Recombinant expression and characterization of a novel endoglucanase from Bacillus subtilis in Escherichia coli (2014), Mol. Biol. Rep., 41, 3295-3302.
[Xu 2015b] Xu, X.; Li, J.; Zhang, W.; Huang, H.; Shi, P.; Luo, H.; Liu, B.; Zhang, Y., Zhang, Z., Fan, Y.; Yao, B. A neutral thermostable beta-1,4-glucanase from Humicola insolens Y1 with potential for applications in various industries (2015), PLoS One, 10, e0124925.
[Liu 2015] Liu, Y.; Dun, B.; Shi, P.; Ma, R.; Luo, H.; Bai, Y.; Xie, X.; Yao, B. A novel GH7 endo-beta-1,4-glucanase from Neosartorya fischeri P1 with good thermostability, broad substrate specificity and potential application in the brewing industry (2015), PLoS ONE, 10, e0137485.
[Roy 1990] Roy, S. K.; S. K. Dey; S. K. Raha; Chakrabarty, S.L. Purification and properties of an extracellular endoglucanase from Myceliophthora thermophila D-14 (ATCC 48104) (1990), J. Gen. Microbiol., 136, 1967-1971.
[Meleiro 2017] Meleiro, L.; Carli, S.; Fonseca-Maldonado, R.; da Silva Torricillas, M.; Zimbardi, A.; Ward, R.; Jorge, J.; Furriel, R. Overexpression of a cellobiose-glucose-halotolerant endoglucanase from Scytalidium thermophilum (2017), Appl. Biochem. Biotechnol., 185, 316-333.
[Li 2003b] Li, D.; Lu, M.; Li, Y.; Lu, J. Purification and characterization of an endocellulase from the thermophilic fungus Chaetomium thermophilum CT2 (2003), Enzyme Microb. Technol., 33, 932-937 .
[Silva 2013] Silva, J.C.; Guimaraes, L.H.; Salgado, J.C.; Furriel, R.P.; Polizeli, M.L.; Rosa, J.C.; Jorge, J.A. Purification and biochemical characterization of glucose-cellobiose-tolerant cellulases from Scytalidium thermophilum (2013), Folia Microbiol. (Praha), 58, 561-568 .
[Deep 2016] Deep, K.; Poddar, A.; Das, S. Cloning, overexpression, and characterization of halostable, solvent-tolerant novel beta-endoglucanase from a marine bacterium Photobacterium panuliri LBS5T (DSM 27646T) (2016), Appl. Biochem. Biotechnol., 178, 695-709 .
[Huang 2017] Huang, X.M.; Li, Q.Q.; Chen, X.L.; Fan, J.X.; Xu, X.H.; Sun, X.D.; Li, D.Y.; Zhao, H.X. Expression and characteristics of an endoglucanase from Trichoderma atroviride (TaEGII) in Saccharomyces cerevisiae (2017), Appl. Biochem. Biotechnol., 182, 1158-1170 .
[Segato 2017] Segato, F.; Dias, B.; Berto, G.L.; de Oliveira, D.M.; De Souza, F.H.M.; Citadini, A.P.; Murakami, M.T.; Damasio, A.R.L.; Squina, F.M.; Polikarpov, I. Cloning, heterologous expression and biochemical characterization of a non-specific endoglucanase family 12 from Aspergillus terreus NIH2624 (2017), Biochim. Biophys. Acta, 1865, 395-403 .
[Phadtare 2017] Phadtare, P.; Joshi, S.; Satyanarayana, T. Recombinant thermo-alkali-stable endoglucanase of Myceliopthora thermophila BJA (rMt-egl) Biochemical characteristics and applicability in enzymatic saccharification of agro-residues (2017), Int. J. Biol. Macromol., 104, 107-116 .
[Lee 2017] Lee, J.; Seo, G.; An, S.; Kim, H. A cold-active acidophilic endoglucanase of Paenibacillus sp. Y2 isolated from soil in an alpine region (2017), J. Appl. Biol. Chem., 60, 257-263 .
[Kanchanadumkerng 2017] Kanchanadumkerng, P.; Sakka, M.; Sakka, K.; Wiwat, C. Characterization of endoglucanase from Paenibacillus sp. M33, a novel isolate from a freshwater swamp forest (2017), J. Basic Microbiol., 57, 121-131 .
[You 2016] You, S.; He, Y.; Zhu, B.; Wang, B.; Li, D.; Peng, R.; Yao, Q. Expression, purification, biochemical characterization and structural modeling of an endo-beta-1,4-glucanase from Stachybotrys chartarum in Pichia pastoris (2016), J. Pure Appl. Microbiol., 10, 1-10 .
[Bai 2016] Bai, X.; Yuan, X.; Wen, A.; Li, J.; Bai, Y.; Shao, T. Cloning, expression and characterization of a cold-adapted endo-1, 4-beta-glucanase from Citrobacter farmeri A1, a symbiotic bacterium of Reticulitermes labralis (2016), PeerJ, 2016, e2679 .
[Cheng 2016] Cheng, J.; Huang, S.; Jiang, H.; Zhang, Y.; Li, L.; Wang, J.; Fan, C. Isolation and characterization of a non-specific endoglucanase from a metagenomic library of goat rumen (2016), World J. Microbiol. Biotechnol., 32, 1-8 .
[Ul Haq 2015] Ul Haq, I.; Muneer, B.; Hussain, Z.; Khan, M.; Afzal, S.; Majeed, S.; Akram, F.; Akmal, S. Thermodynamic and saccharification analysis of cloned GH12 endo-1,4-beta-glucanase from Thermotoga petrophila in a mesophilic host (2015), Protein Pept. Lett., 22, 785-794 .
[Zeng 2018] Zeng, X.; Xue, D. Increasing of activity and thermostability of cold active butanol-tolerant endoglucanase from a marine Rhodococcus sp. under high concentrations of butanol condition (2018), 3 Biotech, 8, 265 .
[Suleiman 2019] Suleiman, M.; Schroeder, C.; Klippel, B.; Schaefers, C.; Krueger, A.; Antranikian, G. Extremely thermoactive archaeal endoglucanase from a shallow marine hydrothermal vent from Vulcano Island (2019), Appl. Microbiol. Biotechnol., 103, 1267-1274 .
[de Araujo 2019] de Araujo, E.A.; de Oliveira Neto, M.; Polikarpov, I. Biochemical characterization and low-resolution SAXS structure of two-domain endoglucanase BlCel9 from Bacillus licheniformis (2019), Appl. Microbiol. Biotechnol., 103, 1275-1287 .
[Prajapati 2018] Prajapati, B.P.; Kumar Suryawanshi, R.; Agrawal, S.; Ghosh, M.; Kango, N. Characterization of cellulase from Aspergillus tubingensis NKBP-55 for generation of fermentable sugars from agricultural residues (2018), Biores. Technol., 250, 733-740 .
[Silva 2018] Silva, T.P.; de Albuquerque, F.S.; Dos Santos, C.W.V.; Franco, M.; Caetano, L.C.; Pereira, H.J.V. Production, purification, characterization and application of a new halotolerant and thermostable endoglucanase of Botrytis ricini URM 5627 (2018), Biores. Technol., 270, 263-269 .
[Berto 2019] Berto, G.L.; Velasco, J.; Tasso Cabos Ribeiro, C.; Zanphorlin, L.M.; Noronha Domingues, M.; Tyago Murakami, M.; Polikarpov, I.; de Oliveira, L.C.; Ferraz, A.; Segato, F. Functional characterization and comparative analysis of two heterologous endoglucanases from diverging subfamilies of glycosyl hydrolase family 45 (2019), Enzyme Microb. Technol., 120, 23-35 .
[Khalili Ghadikolaei 2018] Khalili Ghadikolaei, K.; Gharechahi, J.; Haghbeen, K.; Akbari Noghabi, K.; Hosseini Salekdeh, G.; Shahbani Zahiri, H. A cold-adapted endoglucanase from camel rumen with high catalytic activity at moderate and low temperatures an anomaly of truly cold-adapted evolution in a mesophilic environment (2018), Extremophiles, 22, 315-326 .
[Li 2018a] Li, Z.; Pei, X.; Zhang, Z.; Wei, Y.; Song, Y.; Chen, L.; Liu, S.; Zhang, S.H. The unique GH5 cellulase member in the extreme halotolerant fungus Aspergillus glaucus CCHA is an endoglucanase with multiple tolerance to salt, alkali and heat prospects for straw degradation applications (2018), Extremophiles, 22, 675-685 .
[Basit 2018] Basit, A.; Liu, J.; Miao, T.; Zheng, F.; Rahim, K.; Lou, H.; Jiang, W. Characterization of two endo-beta-1, 4-xylanases from Myceliophthora thermophila and their saccharification efficiencies, synergistic with commercial cellulase (2018), Front. Microbiol., 9, 233 .
[Chen 2018b] Chen, C.C.; Gao, G.J.; Kao, A.L.; Tsai, Z.C. Bi-functional fusion enzyme (EG-M-Xyn)EG-M-Xyn displaying endoglucanase and xylanase activities and its utility in improving lignocellulose degradation (2018), Int. J. Biol. Macromol., 111, 722-729 .
[Hua 2018] Hua, C.; Li, W.; Han, W.; Wang, Q.; Bi, P.; Han, C.; Zhu, L. Characterization of a novel thermostable GH7 endoglucanase from Chaetomium thermophilum capable of xylan hydrolysis (2018), Int. J. Biol. Macromol., 117, 342-349 .
[Zhao 2018] Zhao, J.; Guo, C.; Zhang, L.; Tian, C. Biochemical and functional characterization of a novel thermoacidophilic, heat and halo-ionic liquids tolerant endo-beta-1,4-glucanase from saline-alkaline lake soil microbial metagenomic DNA (2018), Int. J. Biol. Macromol., 118, 1035-1044 .
[Li 2018b] Li, W.; Ji, P.; Zhou, Q.; Hua, C.; Han, C. Insights into the synergistic biodegradation of waste papers using a combination of thermostable endoglucanase and cellobiohydrolase from Chaetomium thermophilum (2018), Mol. Biotechnol., 60, 49-54 .
[Li 2018c] Li, L.; Huang, C.; Zhao, F.; Deng, T.; Lin, Y.; Zheng, S.; Liang, S.; Han, S. Improved production and characterization of Volvariella volvacea endoglucanase 1 expressed in Pichia pastoris (2018), Protein Expr. Purif., 152, 107-113 .
[Schroeder 2018] Schroeder, C.; Burkhardt, C.; Busch, P.; Schirrmacher, G.; Claren, J.; Antranikian, G. Characterization of a theme C glycoside hydrolase family 9 endo-beta-glucanase from a biogas reactor metagenome (2018), Protein J., 37, 454-460 .
[Ma 2020] Ma, L.; Aizhan, R.; Wang, X.; Yi, Y.; Shan, Y.; Liu, B.; Zhou, Y.; Lue, X. Cloning and characterization of low-temperature adapted GH5-CBM3 endo-cellulase from Bacillus subtilis 1AJ3 and their application in the saccharification of switchgrass and coffee grounds (2020), AMB Express, 10, 42.